Regulon: PerR regulon
Species: Staphylococcus aureus subsp. aureus N315
Database: RegPrecise 3
Biological process: Oxidative stress response
Effector: Hydrogen peroxide; Manganese ion, (Mn2+); Iron ion, (Fe2+)
Regulator family: FUR
Regulator locus tag: SA1678
Regulog: PerR - Staphylococcaceae
Regulator type: Transcription factor
Regulation mode: repressor
Size: 17 genes in 10 operons
Method: comparative genomics reconstruction; positions are relative to the first gene's start codon

Regulated operons:
Operon sufB
  Site: TAAAAATTTTTATAA at -104 (score 4.8)
  sufB (SA0778): hypothetical protein
Operon ahpC-ahpF
  Site: TTAGAATTATTATAA at -74 (score 5.8)
  ahpC (SA0366): alkyl hydroperoxide reductase subunit C
  ahpF (SA0365): alkyl hydroperoxide reductase subunit F
Operon bcp-SA1679
  Site: ATAAAATTATTATAA at -34 (score 5.2)
  bcp (SA1680): bacterioferritin comigratory protein
  SA1679: putative phosphoglycerate dehydrogenase
Operon dps
  Sites: TTAGAATAATTATAA at -112 (score 5.8); TTAGAATCATTATAA at -71 (score 5.6); TAATAATTAATATAA at -54 (score 5.2)
  dps (SA1941): metalloregulation DNA-binding stress protein
Operon ftnA
  Site: TTATAATTATTATTA at -92 (score 5.8)
  ftnA (SA1709): ferritin
Operon fur
  Site: TTATAATcATTcTAA at -122 (score 5.6)
  fur (SA1329): iron uptake regulatory protein Fur
Operon hemE-hemH-hemY
  Sites: TTAAAATTACTATAA at -191 (score 5.1); TAAGAATGATTTTAA at -29 (score 5.1)
  hemE (SA1652): uroporphyrinogen-III decarboxylase
  hemH (SA1651): ferrochelatase
  hemY (SA1650): protoporphyrinogen oxidase
Operon katA
  Site: TTATAATTATTATAA at -26 (score 6)
  katA (SA1170): catalase
Operon perR
  Site: TAATAATAATTATTA at -37 (score 5.6)
  perR (SA1678): peroxide-responsive repressor PerR
Operon sufC-sufD-sufS-nifU
  Site: TTAAAATTATTATAA at -56 (score 5.7)
  sufC (SA0774): hypothetical protein
  sufD (SA0775): hypothetical protein
  sufS (SA0776): hypothetical protein
  nifU (SA0777): hypothetical protein
